MNXR163511: (13E)-8alpha-hydroxylabd-13-en-15-yl-diphosphate diphosphate-lyase (manoyl-oxide-forming)

Reaction: diphosphate (MNXM11) + Manoyl oxide (MNXM814673) = 8-hydroxycopalyl diphosphate (MNXM4530)
Mass and charge balanced.
EC numbers: 4.2.3.190 (manoyl oxide synthase)

The same reaction in each source database:
- KEGG R11857 ((13E)-8alpha-hydroxylabd-13-en-15-yl-diphosphate diphosphate-lyase (manoyl-oxide-forming); copal-8-ol-diphosphate diphosphate-lyase (manoyl-oxide-forming)): C20270 <=> C21725 + Diphosphate
